13-dihydrocarminomycin (cpd38022) in ModelSEED biochemistry

formula C26H30NO10, charge 1; SMILES C[C@@H]1O[C@@H](O[C@H]2C[C@](O)([C@@H](C)O)CC3=C2C(=O)c2c(c(O)c4cccc(O)c4c2O)C3=O)C[C@H]([NH3+])[C@@H]1O; InChIKey CDYRYENTNIIPRM-LBIZDXDESA-O

Synonyms: (1S,3S)-3,5,10,12-tetrahydroxy-3-[(1R)-1-hydroxyethyl]-6,11-dioxo-1,2,3,4,6,11-hexahydrotetracen-1-yl 3-azaniumyl-2,3,6-trideoxy-alpha-L-lyxo-hexopyranoside

ChEBI 140330

Formed in:
- NADPH + O2 + H+ + 13-Deoxycarminomycin => H2O + NADP + 13-dihydrocarminomycin (rxn54081)
Consumed in:
- NADPH + O2 + H+ + 13-dihydrocarminomycin => 2 H2O + NADP + Carminomycin (rxn54082)